3',5'-dichloro-2-hydroxy-2-methylbut-3-enanilide
Homo sapiens, Comparative Toxicogenomics Database, MeSH C101850

3',5'-dichloro-2-hydroxy-2-methylbut-3-enanilide results in decreased activity of protein:
- AR (PMID 11403899)

Interactions in context:
- 3',5'-dichloro-2-hydroxy-2-methylbut-3-enanilide binds to and affects the activity of AR protein (PMID 16750840)
- 3',5'-dichloro-2-hydroxy-2-methylbut-3-enanilide binds to and results in decreased activity of AR protein (PMID 16417039)
- 3',5'-dichloro-2-hydroxy-2-methylbut-3-enanilide inhibits the reaction [Dihydrotestosterone binds to and results in increased activity of AR protein] (PMID 12377982)
- 3',5'-dichloro-2-hydroxy-2-methylbut-3-enanilide inhibits the reaction [Dihydrotestosterone results in increased activity of AR protein] (PMID 11861974)
- 3',5'-dichloro-2-hydroxy-2-methylbut-3-enanilide inhibits the reaction [Testosterone results in increased expression of BAX mRNA] (PMID 31152826)
- 3',5'-dichloro-2-hydroxy-2-methylbut-3-enanilide binds to and results in increased activity of ESR1 protein (PMID 16750840)
- 3',5'-dichloro-2-hydroxy-2-methylbut-3-enanilide binds to and results in increased activity of ESR2 protein (PMID 16750840)
- 3',5'-dichloro-2-hydroxy-2-methylbut-3-enanilide inhibits the reaction [Dihydrotestosterone results in increased expression of KLK3 mRNA] (PMID 35595151)
- 3',5'-dichloro-2-hydroxy-2-methylbut-3-enanilide inhibits the reaction [Dihydrotestosterone results in increased secretion of KLK3 protein] (PMID 35595151)
- 3',5'-dichloro-2-hydroxy-2-methylbut-3-enanilide binds to and results in decreased activity of NR3C1 protein (PMID 16750840)
- 3',5'-dichloro-2-hydroxy-2-methylbut-3-enanilide binds to and results in decreased activity of NR3C2 protein (PMID 16750840)
- 3',5'-dichloro-2-hydroxy-2-methylbut-3-enanilide binds to and results in decreased activity of PGR protein (PMID 16750840)
- 3',5'-dichloro-2-hydroxy-2-methylbut-3-enanilide inhibits the reaction [Testosterone binds to SLC39A9 protein] (PMID 31152826)

Effects on cell and tissue processes:
- 3',5'-dichloro-2-hydroxy-2-methylbut-3-enanilide inhibits the reaction [Testosterone results in increased apoptotic nuclear changes], in Prostate, Cell Line, Tumor (PMID 31152826)
- 3',5'-dichloro-2-hydroxy-2-methylbut-3-enanilide results in increased cellular metabolic process, in Prostate, Cell Line, Tumor (PMID 35595151)
- 3',5'-dichloro-2-hydroxy-2-methylbut-3-enanilide inhibits the reaction [Testosterone results in increased zinc ion import across plasma membrane], in Prostate, Cell Line, Tumor (PMID 31152826)
